# Cytochrome c-type biogenesis protein CcmE (ccmE, PA1479); also called Cytochrome c maturation protein E, Heme chaperone CcmE

Organism: Pseudomonas aeruginosa PAO1
Location: Cell inner membrane; Single-pass type II membrane protein; Periplasmic side (Potential).
General function: Involved in protein-heme linkage
Specific function: Heme chaperone required for the biogenesis of c-type cytochromes. Transiently binds heme delivered by CcmC and transfers the heme to apo-cytochromes in a process facilitated by CcmF and CcmH

## Metabolites
Adenosine triphosphate; ADP; Heme; Hydrogen ion; Phosphate; Water

## Gene Ontology
Component: cell part; membrane; plasma membrane
Process: cellular component assembly; cellular component organization; cellular component organization or biogenesis; cellular protein complex assembly; cytochrome complex assembly; macromolecular complex assembly; macromolecule metabolic process; macromolecule modification; metabolic process; post-translational protein modification; protein complex assembly; protein modification process; protein-heme linkage; protein-tetrapyrrole linkage